Reaction: 5,6-Epoxytetraene + H2O <=> Lipoxin A4
KEGG reaction R07031

## Equation
5,6-Epoxytetraene + H2O <=> Lipoxin A4

## Compounds
  H2O (C00001, H2O)
  Lipoxin A4 (C06314, C20H32O5)
  5,6-Epoxytetraene (C14815, C20H30O4)

## Substrate-product pairs
  Lipoxin A4 / 5,6-Epoxytetraene (RC01184)

## Pathways
  Arachidonic acid metabolism (map00590)
  Metabolic pathways (map01100)

## Enzymes
  (EC 3.3.2.-)
